Ortholog: lipid II isoglutaminyl synthase (glutamine-hydrolysing)
KEGG ortholog K23393
Symbol: murT
EC: 6.3.5.13

## Reactions catalysed
ATP + Undecaprenyl-diphospho-N-acetylmuramoyl-(N-acetylglucosamine)-L-alanyl-gamma-D-glutamyl-L-lysyl-D-alanyl-D-alanine + Ammonia <=> ADP + Orthophosphate + Undecaprenyl-diphospho-N-acetylmuramoyl-(N-acetylglucosamine)-L-alanyl-D-isoglutaminyl-L-lysyl-D-alanyl-D-alanine (R05030)

## Pathways
Peptidoglycan biosynthesis (map00550)
Metabolic pathways (map01100)

## Functional classification
Enzymes > 6. Ligases > 6.3  Forming carbon-nitrogen bonds > 6.3.5  Carbon-nitrogen ligases with glutamine as amido-N-donor > 6.3.5.13  lipid II isoglutaminyl synthase (glutamine-hydrolysing)

## Genes in model organisms
Mycobacterium tuberculosis H37Rv: Rv3712
Synechocystis sp. PCC 6803: slr0938

## Cross-references
COG: COG0769

## References
Munch D et al. Identification and in vitro analysis of the GatD/MurT enzyme-complex catalyzing lipid II amidation in Staphylococcus aureus. PLoS Pathog 8:e1002509 (2012) doi:10.1371/journal.ppat.1002509
